MNXR159605: Metabolism (Formation/Degradation) of MetTrpPhe

Reaction: L-methionine + L-tryptophan + L-phenylalanine = Methionyl-Tryptophanyl-Phenylalanine + 2 H2O
Mass and charge balanced.
Compounds:
- L-methionine (MNXM738804; chebi:57844), C5H11NO2S, charge 0, SMILES CSCC[C@H]([NH3+])C(=O)[O-]
- L-tryptophan (MNXM741553; chebi:57912), C11H12N2O2, charge 0, SMILES [NH3+][C@@H](CC1=CNC2=C1C=CC=C2)C(=O)[O-]
- L-phenylalanine (MNXM741664; chebi:58095), C9H11NO2, charge 0, SMILES [NH3+][C@@H](CC1=CC=CC=C1)C(=O)[O-]
- Methionyl-Tryptophanyl-Phenylalanine (MNXM744800; biggM:mettrpphe), C25H30N4O4S, charge 0, SMILES CSCC[C@@H](N)C(=O)N[C@@H](CC1=CNC2=C1C=CC=C2)C(=O)N[C@H](CC1=CC=CC=C1)C(=O)O
- H2O (WATER; mnx:WATER), H2O, charge 0, SMILES [H]O[H]

The same reaction in each source database:
- BiGG METTRPPHEr (Metabolism (Formation/Degradation) of MetTrpPhe): L-Methionine + L-Phenylalanine + L-Tryptophan = 2 H2O H2O + Methionyl-Tryptophanyl-Phenylalanine
